Possible Homo sapiens genes, matched automatically to the figure's text: TSN, CRP, MTOR, ELK1, SP1, PTEN, EGR1

Caption: Increasing ERβ protein expression and nuclear translocation could be important for activation of the ERβ pathway. In addition, ERβ could stimulate Egr-1 transcription via the MEK1/Erk/Elk-1 cascade in glioma cells. Furthermore, ERβ agonist could enhance temozolomide sensitivity of glioma cells by inhibiting the PI3K/AKT/mTOR pathway. Ligand binding with ERβ could induce conformational changes that facilitate receptor dimerization to homodimers (ERβ/ERβ), translocation of dimers to the nucleus, and binding with co-regulatory proteins (CRP). This supra-molecular assembly thus may interact with the estrogen response element (ERE) in the promoter region of target genes. Furthermore, ERβ could also bind to the promoter region of PTEN through Sp1 and increase PTEN transcription. The presence of various ERβ isoforms could add further complexity to the action of ERβ, which should be considered in clarifying the effects of ERβ in human glioma. However, it remains unclear which isoforms primarily exert anticancer effects in human glioma, and the distinct function of each ERβ isoform is unknown. More efforts should be directed toward clarifying the activation and agonist-induced dynamics of ERβ/ERβ homodimers and the distinct function of each ERβ isoform to design more potent ligands that selectively activate ERβ.
Paper: Update on the therapeutic significance of estrogen receptor beta in malignant gliomas. Yu-Long Lan, et al. Oncotarget. 2017 Oct 6;8(46):81686-81696. PMC5655319, Figure 1
Pathway figure: Update on the therapeutic significance of estrogen receptor beta in malignant gliomas
